# (Glc)3 (GlcNAc)1 (Man)10
KEGG glycan G04106

Properties
- Mass: 2329.1
- Composition: (Glc)3 (GlcNAc)1 (Man)10

Cross-references
- CCSD
- GlyTouCan: G22100VJ
- JCGGDB: JCGG-STR010700
